tubacin
Homo sapiens, Comparative Toxicogenomics Database, MeSH C474316

Tubacin results in increased expression of mRNA:
- MET (PMID 26238599)

Effects on cell and tissue processes:
- [Benzoates analog results in increased susceptibility to tubacin] which results in increased negative regulation of cell population proliferation, in Myeloid Cells, Cell Line, Tumor (PMID 29472718)
- tubacin results in decreased neural crest cell migration, in Neural Stem Cells, Cell Line (PMID 26238599)
